Pathway figure: Bailing capsule (Cordyceps sinensis) ameliorates renal triglyceride accumulation through the PPARA pathway in diabetic rats
Paper: Bailing capsule (Cordyceps sinensis) ameliorates renal triglyceride accumulation through the PPARα pathway in diabetic rats. Qian Zhang, et al. Front Pharmacol. 2022;13:915592. PMC9453879, F7
Text mining of the figure suggests these Homo sapiens genes: APOA1, LPL, PC, PLTP, UCP1, ILK, UBC, MMP1, PDK1, ACP7

Caption: PPAR (peroxisome proliferator activated receptor) signaling pathway affected by Bailing Capsule in DN (diabetic nephropathy) rats. All the different expression genes of BC-H (high dosage of Bailing Capsule) group vs. DN group in PPAR pathway. Red represents up-regulated; green represents down-regulated, white represents no significant change. FC, fold change in BC-H vs. DN group.
